Drosophila IMD pathway
NF-κB/Rel Proteins and the Humoral Immune Responses of Drosophila melanogaster. Sandhya Ganesan, et al. Curr Top Microbiol Immunol. ;349:25-60. PMC3083852, Fig. 2

Drosophila IMD pathway. Recognition of DAP-type PGN by the cell surface receptor PGRP-LC or the cytosolic receptor PGRP-LE triggers the IMD pathway. DAP-type PGN forms the cell wall of most Gram-negative bacteria and some Gram-positive bacteria, such as Bacillus spp. and Listeria. Extracellularly, detection of polymeric and monomeric PGN (TCT) occurs through homo or heterodimers of PGRP-LC splice forms, as depicted. PGRP-LE detects intracellular bacteria and stimulates the IMD pathway as well as an autophagic response. PGRP-LC and PGRP-LE signaling proceeds through IMD, FADD and the caspase DREDD, which are likely to form a complex on the activated receptor. DREDD-dependent cleavage of IMD exposes an IAP-binding motif in IMD, through which it binds DIAP2. This IMD-DIAP2 association leads to robust K63-ubiquitination of cleaved IMD by DIAP2, Uev1a, Bendless (Ubc13) and Effete (Ubc5). These K63-polyubiquitin chains are likely to serve as a scaffold for the recruitment and activation of the TAK1 kinase complex and the IKK complex. Once activated, TAK1 in turn activates both IKK and JNK kinase. Relish is phosphorylated by IKK and cleaved by DREDD to release the fully active N-terminal RHD for translocation into the nucleus and the transcriptional induction of AMP genes and other targets. The concurrent activation of JNKK leads to the phosphorylation and nuclear translocation of AP-1

Text mining of the figure suggests these Drosophila melanogaster genes: Spp, dap, imd, Dredd, Diap2, Tab2, Tak1
